Caption: A proposed mechanism of signaling pathways that PLL activates in 3T3-L1 adipogenesis. Three essential adipogenic components such as insulin, IBMX, and DEX activate insulin signaling pathway (a), cAMP signaling pathway (b), and glucocorticoid receptor signaling pathway (c) respectively. PLL phosphorylates IR and also activates ERK and AKT indirectly. PLL increases phosphorylation of CREB, indicating the involvement of cAMP pathway. Dotted lines indicate an ambiguous mechanism that was influenced by PLL
Paper: α-Poly-l-lysine functions as an adipogenic inducer in 3T3-L1 preadipocytes. Kyeong Won Lee, et al. Amino Acids. 2021;53(4):587-596. PMC8107076, F6
Pathway figure: Alpha-Poly-l-lysine functions as an adipogenic inducer in 3T3-L1 preadipocytes
